Participants:
- 3-hydroxyhexadecanoate [3-hydroxypalmitate]: CHEBI:76613; formula C16H31O3, charge -1; SMILES CCCCCCCCCCCCCC(O)CC(=O)[O-]
- reduced [NADPH--hemoprotein reductase]: GENERIC:11964; reactive part FMNH2 (CHEBI:57618)
- O2 [dioxygen]: CHEBI:15379; formula O2, charge 0; SMILES O=O
- 3,16-dihydroxyhexadecanoate: CHEBI:63904; formula C16H31O4, charge -1; SMILES O=C([O-])CC(O)CCCCCCCCCCCCCO
- oxidized [NADPH--hemoprotein reductase]: GENERIC:11965; reactive part FMN (CHEBI:58210)
- H2O [water]: CHEBI:15377; formula H2O, charge 0; SMILES O
- H(+) [hydron]: CHEBI:15378; formula H, charge 1; SMILES [H+]
Reaction SMILES (left to right): CCCCCCCCCCCCCC(O)CC(=O)[O-].CC1=C(C)C=C2C(=C1)NC1=C(NC(=O)NC1=O)N2C[C@H](O)[C@H](O)[C@H](O)COP(=O)([O-])[O-].O=O>>O=C([O-])CC(O)CCCCCCCCCCCCCO.CC1=C(C)C=C2C(=C1)/N=C1/C(=O)[N-]C(=O)N=C1N2C[C@H](O)[C@H](O)[C@H](O)COP(=O)([O-])[O-].[H]O[H].[H+]
Status: approved, chemically balanced.

Enzymes curated in Swiss-Prot (4 proteins, 1 organisms):
- Homo sapiens (Human): CYP4F2, Cytochrome P450 4F2 (P78329; physiological direction left-to-right; experimental; PMID:18065749); CYP4A11, Cytochrome P450 4A11 (Q02928; physiological direction left-to-right; experimental; PMID:18065749); CYP4F3, Cytochrome P450 4F3 (Q08477; physiological direction left-to-right; experimental; PMID:18065749); CYP4F11, Cytochrome P450 4F11 (Q9HBI6; physiological direction left-to-right; experimental; PMID:18065749, PMID:19932081)

Literature: PMID:18065749

These participants make up RHEA:39731: 3-hydroxyhexadecanoate + reduced [NADPH--hemoprotein reductase] + O2 = 3,16-dihydroxyhexadecanoate + oxidized [NADPH--hemoprotein reductase] + H2O + H(+)
